kinesin family member 25
KEGG ortholog K18627
Symbol: KIF25

## Pathways
  Motor proteins (map04814)

## Functional classification
  KEGG Orthology (KO) > Brite Hierarchies > Protein families: signaling and cellular processes > Cytoskeleton proteins
  Cytoskeleton proteins > Eukaryotic cytoskeleton proteins > Microtubules > Tubulin-binding proteins > Kinesins

## Genes in model organisms
  Homo sapiens (human): KIF25
  Danio rerio (zebrafish): kif25

## Cross-references
  GO: 0003777

## References
  Okamoto S et al. Identification, genomic organization, and alternative splicing of KNSL3, a novel human gene encoding a kinesin-like protein. Cytogenet Cell Genet 83:25-9 (1998) PMID:9925916
